Glycolysis in Vibrio parahaemolyticus serotype O3:K6 (strain RIMD 2210633)

Class: Carbohydrate degradation

Sub-pathway: D-glyceraldehyde 3-phosphate and glycerone phosphate from D-glucose
Step 2 of 4: Glucose-6-phosphate isomerase, gene pgi (VP2731), UniProt Q87L81, EC 5.3.1.9
  alpha-D-glucose 6-phosphate = beta-D-fructose 6-phosphate [RHEA:11816]
  Location: Cytoplasm
  Function: Catalyzes the reversible isomerization of glucose-6-phosphate to fructose-6-phosphate.
  Evidence for the pathway: by sequence model
Step 3 of 4: ATP-dependent 6-phosphofructokinase, gene pfkA (VP2855), UniProt Q87KX0, EC 2.7.1.11
  beta-D-fructose 6-phosphate + ATP = beta-D-fructose 1,6-bisphosphate + ADP + H(+) [RHEA:16109]
  Cofactors: Mg(2+)
  Regulation: Allosterically activated by ADP and other diphosphonucleosides, and allosterically inhibited by phosphoenolpyruvate.
  Location: Cytoplasm
  Function: Catalyzes the phosphorylation of D-fructose 6-phosphate to fructose 1,6-bisphosphate by ATP, the first committing step of glycolysis.
  Evidence for the pathway: by sequence model

Sub-pathway: D-glyceraldehyde 3-phosphate from glycerone phosphate
Step 1 of 1: Triosephosphate isomerase, gene tpiA (VP0239), UniProt Q87T31, EC 5.3.1.1
  D-glyceraldehyde 3-phosphate = dihydroxyacetone phosphate [RHEA:18585]
  Location: Cytoplasm
  Function: Involved in the gluconeogenesis. Catalyzes stereospecifically the conversion of dihydroxyacetone phosphate (DHAP) to D-glyceraldehyde-3-phosphate (G3P).
  Evidence for the pathway: by sequence model

Sub-pathway: pyruvate from D-glyceraldehyde 3-phosphate
Step 2 of 5: Phosphoglycerate kinase, gene pgk (VP2600), UniProt Q87LL1, EC 2.7.2.3
  (2R)-3-phosphoglycerate + ATP = (2R)-3-phospho-glyceroyl phosphate + ADP [RHEA:14801]
  Location: Cytoplasm
  Evidence for the pathway: by sequence model
Step 3 of 5: 2,3-bisphosphoglycerate-independent phosphoglycerate mutase, gene gpmI (VP2829), UniProt Q87KZ5, EC 5.4.2.12
  (2R)-2-phosphoglycerate = (2R)-3-phosphoglycerate [RHEA:15901]
  Cofactors: Mn(2+)
  Function: Catalyzes the interconversion of 2-phosphoglycerate and 3-phosphoglycerate.
  Evidence for the pathway: by sequence model
Step 4 of 5: Enolase, gene eno (VP2561), UniProt Q87LQ0, EC 4.2.1.11
  (2R)-2-phosphoglycerate => phosphoenolpyruvate + H2O [RHEA:10164] PMID:24430205
  Cofactors: Mg(2+)
  Location: Cytoplasm. Cell outer membrane. Secreted. Cell surface
  Function: Catalyzes the reversible conversion of 2-phosphoglycerate (2-PG) into phosphoenolpyruvate (PEP) (PubMed:24430205). It is essential for the degradation of carbohydrates via glycolysis.
  Function: 'Moonlights' as a plasminogen receptor. Binds host (human) plasminogen in vitro and Hep-2 cells in vivo; an anti-enolase antibody decreases adhesion (PubMed:24430205). Plasminogen binding increases bacterial adherence to host cells; plasmin activity leads to degradation of host extracellular matrix proteins, facilitating bacterial dissemination and disease spread (Probable).
  Evidence for the pathway: by sequence model
